MNXR148786: Phosphatidylglycerol:membrane-derived-oligosaccharide-D-glucose glycerophosphotransferase

Reaction: Phosphatidylglycerol (MNXM725992) + Membrane-derived-oligosaccharide D-glucose (MNXM8866) = 1,2-Diacyl-sn-glycerol (MNXM738571) + Membrane-derived-oligosaccharide 6-(glycerophospho)-D-glucose (MNXM8865)
Not balanced or not checked.
EC numbers: 2.7.8.20 (phosphatidylglycerol--membrane-oligosaccharide glycerophosphotransferase)

The same reaction in each source database:
- ModelSEED rxn06715 (Phosphatidylglycerol:membrane-derived-oligosaccharide-D-glucose glycerophosphotransferase; Phosphatidylglycerol:membrane-derived-oligosaccharide-D-glucose; R04511; glycerophosphotransferase): Phosphatidylglycerol + Membrane-derived-oligosaccharide D-glucose = 1,2-Diacyl-sn-glycerol + Membrane-derived-oligosaccharide 6-(glycerophospho)-D-glucose
